CBR4: innate immunity interactions
Curated in InnateDB. Organism: Homo sapiens.

CBR4 interacts with ELAVL1 (physical association; CBR4 rna). anti bait coimmunoprecipitation, epithelial cell, cervical cancer cell line, PMID 19322201